Target: ADAT2
Organism: Homo sapiens
Identifier: Q7Z6V5
Protein name: tRNA-specific adenosine-34 deaminase catalytic subunit ADAT2

Regulation collected from pathway and interaction resources:
1. AR (Androgen receptor) regulates transcription of ADAT2 [HTRIdb; PMID 20610535]
2. FOXP3 (Forkhead box protein P3) regulates transcription of ADAT2 [HTRIdb; PMID 20554955]
3. HIF1A (Hypoxia-inducible factor 1-alpha) regulates transcription of ADAT2 [HTRIdb; PMID 19828020]

Intercellular roles and location: intracellular